Organism: Homo sapiens
Source: DisGeNet, disease

Members (6):
ABCC8, GCK, INS, KCNJ11, PDX1, STAT3

Category: DIABETES MELLITUS, PERMANENT NEONATAL